NPLOC4: innate immunity interactions
Curated in InnateDB. Organism: Homo sapiens.

ADRB2 physically associates with NPLOC4 (physical association). coimmunoprecipitation, epithelial cell, embryonic kidney cell line, PMID 23798571